Curated chemical-gene interactions, Comparative Toxicogenomics Database
Organism: Homo sapiens

Effects on cell and tissue processes:
- the compound results in increased positive regulation of apoptotic process, in Hep G2 Cells (PMID 23180140)

Compound: cherimolin-1 (MeSH C109215)
